Organism: Bacillus subtilis 168
Source: DBTBS 4.1

Genes
Genes Synonyms Direction Genome position Function COG ID
ytlA
+ 3132370..3133374 COG0715P
ytlB
+ 3132105..3132422

 
ytlC
+ 3133387..3134169 COG1116P
ytlD
+ 3134144..3134956 COG0600P

Operon evidence: Genome analysis; downstream genes are on the opposite strand
Reference: Genbank AF008220, Lapidus A, et al. (1997)

Promoters

Binding factor Regulation Location Absolute position Binding seq.(cis-element) Experimental evidence
SigK Promoter -36:+8 3132286..3132329 GCATTCACACATTTTTATACCCATCATACGATATGTAAAGCAAA Eichenberger P, et al. (2004): Race-PCR

Terminator

Terminator sequence Absolute position Position from stop codon Free energy [kcal/mol] Downstream of
TGGACGAAGGGGAGGACATAAAAAACCCGGCACATGTGCCGGGTTTTTTATTCAATCC
                         >>>>>>>    <<<<<<<
3134961..3134978
5..22
-14.6
ytlD

Regulated operon: ytlABCD
